MNXR157185: Exchange of TrpProLeu

Reaction: Tryptophanyl-Prolyl-Leucine [side 1] = Tryptophanyl-Prolyl-Leucine [side 2]
Mass and charge balanced. Transport between compartments.
Compounds:
- Tryptophanyl-Prolyl-Leucine (MNXM744946; biggM:trpproleu), C22H30N4O4, charge 0, SMILES CC(C)C[C@@H](NC(=O)[C@H]1CCCN1C(=O)[C@H](N)CC1=CNC2=C1C=CC=C2)C(=O)O

The same reaction in each source database:
- BiGG EX_trpproleu_e (Exchange of TrpProLeu): Tryptophanyl-Prolyl-Leucine [model boundary] = Tryptophanyl-Prolyl-Leucine [extracellular]
